FMN biosynthesis in Yarrowia lipolytica (strain CLIB 122 / E 150) (Yeast) (Candida lipolytica)

Class: Cofactor biosynthesis

Sub-pathway: FMN from riboflavin (ATP route)
Step 1 of 1: Riboflavin kinase, gene FMN1 (YALI0B01826g), UniProt Q6CG11, EC 2.7.1.26
  riboflavin + ATP = FMN + ADP + H(+) [RHEA:14357]
  Cofactors: Zn(2+), Mg(2+)
  Function: Catalyzes the phosphorylation of riboflavin (vitamin B2) to form flavin mononucleotide (FMN) coenzyme.
